A compound

## Properties
Formula: C15H20O2
Exact mass: 232.1463
Mol weight: 232.3181

## Reactions
8alpha-Hydroxygermacra-1(10),4,11(13)-trien-12-oate <=> this compound + H2O (R12274, EC 1.14.14.170)
Germacrene A acid + [Reduced NADPH---hemoprotein reductase] + Oxygen <=> this compound + [Oxidized NADPH---hemoprotein reductase] + 2 H2O (R12275, EC 1.14.14.170)

Name of this compound: 8-epi-Inunolide
KEGG compound C22054
Also called: Germacra-1(10),4,11(13)-trien-12,8alpha-lactone

## Cross-references
PubChem: 384585114
